MNXR152982: Aminopeptidase (pro-gly)

Reaction: L-proline (MNXM114) + glycine (MNXM29) = L-prolinylglycine (MNXM1370137) + H2O (WATER)
Mass and charge balanced.

The same reaction in each source database:
- BiGG AMPTASEPG (Aminopeptidase (pro-gly)): Glycine + L-Proline = H2O H2O + L-Prolinylglycine
- Rhea 28799: L-prolinylglycine + H2O = L-proline + glycine
- VMH PROGLYPRO1c: Water + L-Prolinylglycine => Glycine + L-proline
